# ICOS signalling
Organism: Mus musculus
Source: CellChatDB v2

Ligand -> receptor pairs (+ joins subunits):
1. Icosl -> Icos (cell-cell contact; PMID 23954143)
2. Icosl -> Cd28 (cell-cell contact; KEGG: mmu04514)
3. Icosl -> Ctla4 (cell-cell contact; KEGG: mmu04514)

Ligand-side genes: Icosl
Receptor genes: Cd28 (T-cell-specific surface glycoprotein CD28); Ctla4 (Cytotoxic T-lymphocyte protein 4); Icos (Inducible T-cell costimulator)